MNXR170603: reaction in the MetaNetX namespace

Reaction: L-threonyl-[protein] + AMP = 3-O-(5'-adenylyl)-L-threonyl-[protein] + H2O
Not balanced or not checked.
Compounds:
- L-threonyl-[protein] (MNXM1090235; rheaG:11060)
- AMP (MNXM728294; chebi:456215), C10H12N5O7P, charge -2, SMILES NC1=NC=NC2=C1N=CN2[C@@H]1O[C@H](COP(=O)([O-])[O-])[C@@H](O)[C@H]1O
- 3-O-(5'-adenylyl)-L-threonyl-[protein] (MNXM1090766; rheaG:13847)
- H2O (WATER; mnx:WATER), H2O, charge 0, SMILES [H]O[H]

The same reaction in each source database:
- Rhea 55932: 3-O-(5'-adenylyl)-L-threonyl-[protein] + H2O = L-threonyl-[protein] + AMP + H(+)
